Simplified schematic diagram of the pathways described in this study
Targeting tumour re-wiring by triple blockade of mTORC1, epidermal growth factor, and oestrogen receptor signalling pathways in endocrine-resistant breast cancer. Ricardo Ribas, et al. Breast Cancer Res. 2018;20:44. PMC5992820, F1

Simplified schematic diagram of the pathways described in this study. a Growth factor signalling (IGFR and ERBB) leads to activation of PI3K and phosphorylation of AKT. AKT inhibits TCS1/2, resulting in upregulation of mTORC1. In parallel, mTORC1 can also be upregulated by the RAS-RAF-MEK-ERK signalling pathway. ERK phosphorylates and inactivates TCS2 also leading to mTORC1 activation. S6 K1 activity increases as a result of mTORC1 activation. S6 K1 suppresses mTORC2 and IRS1. ER is also a target of S6 K1 leading to phosphorylation of serine 167. b Inhibition of mTORC1 with everolimus suppresses S6 K1 removing the negative feedback loop causing a rise in IRS1 and AKT activity via loss of suppression on mTORC2. Increased AKT activity suppresses TCS1/2 and increases expression of growth factor receptors (ERBB2/3) enhancing RAS-RAF-ERK signalling. c The dual blockade of ERBBs (neratinib) and mTORC1 signalling (everolimus) may suppress the two feedback loops described in b. Yellow shows normal mTORC signalling cascade; blue represents activated proteins; red represents inhibited proteins; dotted lines show loss of normal feedback loops

Automatic matches of the figure's words to Homo sapiens gene names (unchecked): ERBB2, ERBB3, IGF1R, IRS1, PDK1, TSC1, TSC2
